Compound: Stearoyl-CoA
KEGG compound C00412
Also called: Stearyl-CoA; Stearyl coenzyme A; Octadecanoyl-CoA

## Properties
  Formula: C39H70N7O17P3S
  Exact mass: 1033.3762
  Mol weight: 1034.00

## Reactions
  Stearoyl-CoA + 2 Ferrocytochrome b5 + Oxygen + 2 H+ <=> Oleoyl-CoA + 2 Ferricytochrome b5 + 2 H2O (R02222, EC 1.14.19.1)
  Stearoyl-CoA + Malonyl-CoA + 2 NADPH + 2 H+ <=> Eicosanoyl-CoA + CO2 + 2 NADP+ + CoA + H2O (R02224)
  (2E)-Octadecenoyl-CoA + NADPH + H+ <=> Stearoyl-CoA + NADP+ (R07761, EC 1.3.1.93)
  Stearoyl-CoA + H2O <=> CoA + Octadecanoic acid (R08174, EC 3.1.2.2)
  Stearoyl-CoA + 3 Methylmalonyl-CoA + 6 NADPH + 6 H+ + Acyl-carrier protein <=> C27-Mycolipanoyl-[acp] + 4 CoA + 3 CO2 + 6 NADP+ + 3 H2O (R11451, EC 2.3.1.252)
  Stearoyl-CoA + NADPH + H+ + Oxygen <=> Oleoyl-CoA + NADP+ + 2 H2O (R12048, EC 1.14.19.-)
  Stearoyl-CoA + 2-Sulfotrehalose <=> 2-O-Sulfo-2'-stearoyl-alpha,alpha-trehalose + CoA (R12465, EC 2.3.1.288)
  C22964 + Stearoyl-CoA <=> C22965 + CoA (R13396, EC 2.3.1.-)

## Pathways
  Glycosylphosphatidylinositol (GPI)-anchor biosynthesis (map00563)
  Biosynthesis of unsaturated fatty acids (map01040)
  Biosynthesis of plant hormones (map01070)
  Fatty acid metabolism (map01212)

## Classification
  Lipids > FA  Fatty acyls > FA07 Fatty esters > FA0705 Fatty acyl CoAs

## Cross-references
  CAS: 362-66-3
  PubChem: 3702
  LIPIDMAPS: LMFA07050369
  PDB-CCD: ST9[PDBj]
  NIKKAJI: J426.067H
